Organism: Homo sapiens
Source: UbiBrowser, known E3 ligase substrates

Substrates (4):
- NKX2-5 (NK2 homeobox 5): PMID 24658274
- ISL1 (ISL LIM homeobox 1): PMID 24658274
- ELK1 (ETS transcription factor ELK1): PMID 23940030
- HAND1 (heart and neural crest derivatives expressed 1): PMID 24658274

E3 family: F-box
E3 ubiquitin ligase: FBXO25 (F-box protein 25)
